MBD1: pathway-derived functional interactions
Reactome functional interaction network. Organism: Homo sapiens.

MBD1 is acted on by [catalysis] PIAS1, PIAS3.
MBD1 is acted on by [expression control] EGR1, MEF2A, SREBF1, TCF7L2, YY1, ZNF263.
MBD1 is functionally linked, without direction, to [shared input] SUMO1, UBE2I.